Malonyl-CoA biosynthesis in Streptococcus pneumoniae (strain P1031)

Class: Lipid metabolism

Sub-pathway: malonyl-CoA from acetyl-CoA
Step 1 of 1: Acetyl-coenzyme A carboxylase carboxyl transferase subunit alpha, gene accA (SPP_0458), UniProt C1CIS8, EC 2.1.3.15
  N(6)-carboxybiotinyl-L-lysyl-[protein] + acetyl-CoA = N(6)-biotinyl-L-lysyl-[protein] + malonyl-CoA [RHEA:54728]
  Location: Cytoplasm
  Evidence for the pathway: by sequence model
